Pathway: glycolysis
Organism: Taenia solium (Pork tapeworm)

Class: Carbohydrate degradation

Sub-pathway: D-glyceraldehyde 3-phosphate from glycerone phosphate
Step 1 of 1: Triosephosphate isomerase, UniProt Q9GTX8, EC 5.3.1.1
  D-glyceraldehyde 3-phosphate = dihydroxyacetone phosphate [RHEA:18585]
  Location: Cytoplasm
